Reaction: H2O + Methylsuccinate <-> Methanol + Succinate (SABIO-RK)

Rattus norvegicus: omega-amidase (EC 3.5.1.3). Source: Rat liver omega-amidase. Purification and properties (PMID 5114531).
  - Methylsuccinate + H2O => Methanol + Succinate; tissue liver; rate law Michaelis-Menten; pH 8, 30 °C; Vmax 1.167e-05 mol s^-1 g^-1, Km(Methylsuccinate) 0.0007 M